4-(gamma-L-glutamylamino)-(2S)-2-hydroxybutanoyl-[BtrI ACP] (cpd42527) in ModelSEED biochemistry

Formed in:
- O2 + FMNH2 + 4-(gamma-L-glutamylamino)butanoy-[BtrI ACP] <=> H2O + FMN + H+ + 4-(gamma-L-glutamylamino)-(2S)-2-hydroxybutanoyl-[BtrI ACP] (rxn53606)
Consumed in:
- Vistamycin + 4-(gamma-L-glutamylamino)-(2S)-2-hydroxybutanoyl-[BtrI ACP] <=> H+ + gamma-L-Glutamyl-butirosin B + holo-[BtrI ACP] (rxn53607)